L-tryptophan biosynthesis in Methanothermobacter thermautotrophicus (strain ATCC 29096 / DSM 1053 / JCM 10044 / NBRC 100330 / Delta H) (Methanobacterium thermoautotrophicum)

Class: Amino-acid biosynthesis

Sub-pathway: L-tryptophan from chorismate
Step 1 of 5: Anthranilate synthase component 1, gene trpE (MTH_1655), UniProt O27692, EC 4.1.3.27
  chorismate + L-glutamine = anthranilate + pyruvate + L-glutamate + H(+) [RHEA:21732]
  Cofactors: Mg(2+)
  Regulation: Feedback inhibited by tryptophan.
Step 1 of 5: Anthranilate synthase component 2, gene trpG (MTH_1656), UniProt O27693, EC 4.1.3.27
  chorismate + L-glutamine = anthranilate + pyruvate + L-glutamate + H(+) [RHEA:21732]
Step 2 of 5: Anthranilate phosphoribosyltransferase, gene trpD (MTH_1661), UniProt O27698, EC 2.4.2.18
  N-(5-phospho-beta-D-ribosyl)anthranilate + diphosphate = 5-phospho-alpha-D-ribose 1-diphosphate + anthranilate [RHEA:11768]
  Cofactors: Mg(2+)
  Evidence for the pathway: by sequence model
Step 3 of 5: N-(5'-phosphoribosyl)anthranilate isomerase, gene trpF (MTH_1658), UniProt O27695, EC 5.3.1.24
  N-(5-phospho-beta-D-ribosyl)anthranilate = 1-(2-carboxyphenylamino)-1-deoxy-D-ribulose 5-phosphate [RHEA:21540]
Step 4 of 5: Indole-3-glycerol phosphate synthase, gene trpC (MTH_1657), UniProt O27694, EC 4.1.1.48
  1-(2-carboxyphenylamino)-1-deoxy-D-ribulose 5-phosphate + H(+) = (1S,2R)-1-C-(indol-3-yl)glycerol 3-phosphate + CO2 + H2O [RHEA:23476]
Step 5 of 5: Tryptophan synthase alpha chain, gene trpA (MTH_1660), UniProt O27697, EC 4.2.1.20
  (1S,2R)-1-C-(indol-3-yl)glycerol 3-phosphate + L-serine = D-glyceraldehyde 3-phosphate + L-tryptophan + H2O [RHEA:10532]
  Evidence for the pathway: by sequence model
Step 5 of 5: Tryptophan synthase beta chain 1, gene trpB1 (MTH_1659), UniProt O27696, EC 4.2.1.20
  (1S,2R)-1-C-(indol-3-yl)glycerol 3-phosphate + L-serine = D-glyceraldehyde 3-phosphate + L-tryptophan + H2O [RHEA:10532]
  Cofactors: pyridoxal 5'-phosphate
  Function: The beta subunit is responsible for the synthesis of L-tryptophan from indole and L-serine.
Step 5 of 5: Tryptophan synthase beta chain 2, gene trpB2 (MTH_1476), UniProt O27520, EC 4.2.1.20
  (1S,2R)-1-C-(indol-3-yl)glycerol 3-phosphate + L-serine = D-glyceraldehyde 3-phosphate + L-tryptophan + H2O [RHEA:10532]
  Cofactors: pyridoxal 5'-phosphate
